Pathway: Proteoglycans in cancer - Homo sapiens (human)
KEGG pathway hsa05205
Organism: Homo sapiens (human) (Eukaryotes > Animals > Mammals > Primates)
Class: Human Diseases > Cancer: overview

Many proteoglycans (PGs) in the tumor microenvironment have been shown to be key macromolecules that contribute to biology of various types of cancer including proliferation, adhesion, angiogenesis and metastasis, affecting tumor progress. The four main types of proteoglycans include hyaluronan (HA), which does not occur as a PG but in free form, heparan sulfate proteoglycans (HSPGs), chondroitin sulfate proteoglycans (CSPGs), dematan sulfate proteoglycans (DSPG) and keratan sulfate proteoglycans (KSPGs). Among these proteoglycans such as HA, acting with CD44, promotes tumor cell growth and migration, whereas other proteoglycans such as syndecans (-1~-4), glypican (-1, -3) and perlecan may interact with growth factors, cytokines, morphogens and enzymes through HS chains, also leading to tumor growth and invasion. In contrast, some of the small leucine-rich proteolgycans, such as decorin and lumican, can function as tumor repressors, and modulate the signaling pathways by the interaction of their core proteins and multiple receptors.

Interactions and regulation
  HPSE/HPSE2 changes state to SDC1.
  SDC1 indirectly activates MAPK1/MAPK3 by phosphorylation.
  MAPK1/MAPK3 indirectly induces expression of MMP9, PLAU and PLAUR.
  MMP9 inhibits SDC1.
  ERBB2 activates GRB2.
  ERBB2 binds CD44.
  CD44 activates VAV3/VAV1/VAV2.
  CD44 binds Hyaluronic acid.
  VAV3/VAV1/VAV2 activates RAC1.
  GRB2 indirectly activates RRAS2 group (RRAS2, MRAS, HRAS, KRAS, NRAS, RRAS).
  RRAS2 group activates ARAF/RAF1/BRAF.
  ARAF/RAF1/BRAF activates MAP2K1/MAP2K2 by phosphorylation.
  MAP2K1/MAP2K2 activates MAPK1/MAPK3 by phosphorylation.
  SRC activates CTTN/HCLS1 by phosphorylation.
  COL1A1/COL1A2 activates ITGA2/ITGB1.
  VTN activates ITGAV/ITGB3.
  VTN binds Heparan sulfate.
  Heparan sulfate binds ITGA2/ITGB1.
  SDC1 activates ITGAV/ITGB3.
  CD44 binds CDC42 and IQGAP1.
  IQGAP1 activates MAPK1/MAPK3.
  MAPK1/MAPK3 phosphorylates ELK1 and ESR1.
  ESR1 induces expression of CCND1.
  ELK1 induces expression of CCND1.
  CDC42 activates PAK1.
  PAK1 binds FLNA and TIAM1.
  TIAM1 activates RAC1.
  RAC1 acts indirectly on PAK1.
  The complex of CDC42 + IQGAP1 binds ACTB/ACTG1.
  FN1 binds Heparan sulfate.
  FN1 activates ITGAV/ITGB5.
  Binding domain for HGF in heparin/heparan sulfate binds HGF.
  HGF activates MET.
  MET activates GAB1 and GRB2.
  ARAF/RAF1/BRAF indirectly activates MAPK1/MAPK3 by phosphorylation.
  GAB1 activates PIK3CA group (PIK3CA, PIK3CB, PIK3CD, PIK3R1, PIK3R2, PIK3R3, P3R3URF-PIK3R3).
  PIK3CA group indirectly activates AKT3/AKT1/AKT2 by phosphorylation.
  CD44 activates TIAM1, ARHGEF1 and ARHGEF12.
  ARHGEF12 activates RHOA.
  RHOA activates PLCE1.
  PLCE1 acts indirectly on ITPR1/ITPR2/ITPR3.
  ITPR1/ITPR2/ITPR3 indirectly activates CAMK2A group (CAMK2A, CAMK2B, CAMK2D, CAMK2G).
  CAMK2A group phosphorylates FLNA.
  ARHGEF1 binds RHOA.
  RHOA binds ROCK1/ROCK2.
  ROCK1/ROCK2 acts indirectly on ANK1/ANK2/ANK3.
  ROCK1/ROCK2 activates GAB1, SLC9A1 and PPP1R12A group (PPP1R12A, PPP1R12B, PPP1R12C, PPP1CA, PPP1CB, PPP1CC) by phosphorylation.
  ANK1/ANK2/ANK3 binds TIAM1.
  FN1 activates ITGA5/ITGB1 and SDC2.
  SDC2 activates EZR, RDX and MSN.
  EZR activates ACTB/ACTG1.
  MSN activates ACTB/ACTG1.
  RDX activates ACTB/ACTG1.
  SDC1 activates WNT1.
  WNT1 activates FZD10 group (FZD10, FZD2, FZD5, FZD3, FZD1, FZD4, FZD6, FZD7, FZD8, FZD9).
  FZD10 group indirectly activates CTNNB1.
  CD44 binds ANK1/ANK2/ANK3.
  ANK1/ANK2/ANK3 activates ITPR1/ITPR2/ITPR3.
  CD44 binds NANOGP8/NANOG and TWIST2/TWIST1.
  TWIST2/TWIST1 indirectly induces expression of MIR10A/MIR10B.
  MIR10A/MIR10B inhibits HOXD10.
  NANOGP8/NANOG binds the complex of DDX5 + DROSHA and STAT3.
  STAT3 induces expression of MIR21.
  The complex of DDX5 + DROSHA activates MIR21.
  FN1 binds Binding domain for FGF2 in heparin/heparan sulfate.
  FN1 activates SDC4.
  Binding domain for FGF2 in heparin/heparan sulfate binds FGF2.
  FGF2 activates FGFR1.
  FGFR1 activates FRS2 and PLCG1/PLCG2.
  PLCG1/PLCG2 indirectly activates PRKCA/PRKCB/PRKCG.
  FRS2 indirectly activates the complex of GRB2 + PTPN11.
  The complex of GRB2 + PTPN11 activates SOS1/SOS2.
  SOS1/SOS2 activates RRAS2 group.
  RRAS2 group indirectly activates MAPK1/MAPK3 by phosphorylation.
  ITGA5/ITGB1 activates SRC.
  SRC activates PTK2.
  SDC4 activates PRKCA, NUDT16L1, PXN and PTK2.
  The complex of EGFR + CAV1/CAV2/CAV3 acts indirectly on CD63.
  Binding domain for FGF2 in heparin/heparan sulfate binds HBEGF.
  FGFR1 indirectly activates MAPK1/MAPK3 by phosphorylation.
  HBEGF activates EGFR.
  EGFR indirectly activates MAPK1/MAPK3 by phosphorylation.
  GPC1 activates HBEGF and FGF2.
  DCN binds IGF1, EGFR, the complex of TLR2 + TLR4, ERBB2/ERBB3/ERBB4 and MET.
  DCN inhibits TGFB1.
  IGF1 binds IGF1R.
  IGF1R activates PIK3CA group by phosphorylation.
  PIK3CA group indirectly activates PDPK1.
  AKT3/AKT1/AKT2 indirectly activates MTOR.
  MTOR activates RPS6KB1/RPS6KB2 by phosphorylation.
  RPS6KB1/RPS6KB2 activates the complex of EIF4B + RPS6.
  PDPK1 indirectly activates RPS6KB1/RPS6KB2.
  EGFR indirectly activates CASP3 and MAPK1/MAPK3.
  MAPK1/MAPK3 indirectly induces expression of CDKN1A.
  TGFB1 indirectly induces expression of MIR21.
  MIR21 inhibits PDCD4.
  ERBB2/ERBB3/ERBB4 indirectly inhibits CTNNB1, MYC and HIF1A.
  MYC induces expression of TFAP4.
  TFAP4 inhibits CDKN1A.
  CTNNB1 induces expression of VEGFA.
  HIF1A induces expression of VEGFA.
  The complex of TLR2 + TLR4 indirectly induces expression of PDCD4, TNF and IL12B.
  MET binds CBL.
  CBL indirectly inhibits MYC, CTNNB1 and HIF1A.
  CBL indirectly induces expression of TIMP3 and THBS1.
  THBS1 inhibits MMP2 and MMP9.
  MMP2 inhibits VEGFA.
  VEGFA inhibits KDR.
  MMP9 inhibits VEGFA.
  TIMP3 inhibits MMP2 and MMP9.
  Heparan sulfate binds WNT16 group (WNT16, WNT4, WNT1, WNT2, WNT3, WNT5A, WNT6, WNT7A, WNT7B, WNT8A, WNT8B, WNT10B, WNT11, WNT2B, WNT9A, WNT9B, WNT10A, WNT5B, WNT3A).
  WNT16 group activates FZD10 group.
  GPC3 activates IGF2 and WNT16 group.
  IGF2 activates IGF1R.
  IGF1R indirectly activates MAPK1/MAPK3 by phosphorylation.
  IHH/SHH binds Heparan sulfate.
  IHH/SHH activates GPC3.
  IHH/SHH dissociates from PTCH1.
  PTCH1 binds SMO.
  LUM activates FASLG.
  LUM inhibits MDM2 and TGFB2.
  FASLG activates FAS.
  TGFB2 indirectly activates SMAD2 by phosphorylation.
  MDM2 inhibits TP53.
  HSPG2 activates ITGA2/ITGB1 and VEGFA.
  HSPG2 changes state to HSPG2.
  ITGA2/ITGB1 activates PTPN6 and PRKACA/PRKACB/PRKACG.
  PTPN6 inhibits KDR by dephosphorylation.
  PRKACA/PRKACB/PRKACG activates PTK2 by phosphorylation.
  PTK2 activates MAPK14 group (MAPK14, MAPK11, MAPK13, MAPK12).
  MAPK14 group activates HSPB2 by phosphorylation.
  VEGFA activates KDR.
  Heparan sulfate binds VEGFA.

Genes
  AKT3 (10000): AKT serine/threonine kinase 3 [K04456; EC 2.7.11.1]
  CDKN1A (1026): cyclin dependent kinase inhibitor 1A [K06625]
  VAV3 (10451): vav guanine nucleotide exchange factor 3 [K05730]
  FRS2 (10818): fibroblast growth factor receptor substrate 2 [K12461]
  HPSE (10855): heparanase [K07964; EC 3.2.1.166]
  P3R3URF-PIK3R3 (110117499): P3R3URF-PIK3R3 readthrough [K02649]
  FZD10 (11211): frizzled class receptor 10 [K02842]
  TWIST2 (117581): twist family bHLH transcription factor 2 [K09069]
  COL1A1 (1277): collagen type I alpha 1 chain [K06236]
  COL1A2 (1278): collagen type I alpha 2 chain [K06236]
  MAPK14 (1432): mitogen-activated protein kinase 14 [K04441; EC 2.7.11.24]
  CTNNB1 (1499): catenin beta 1 [K02105]
  CTSL (1514): cathepsin L [K01365; EC 3.4.22.15]
  DCN (1634): decorin [K04660]
  DDX5 (1655): DEAD-box helicase 5 [K12823; EC 5.6.2.7]
  HBEGF (1839): heparin binding EGF like growth factor [K08523]
  EGFR (1956): epidermal growth factor receptor [K04361; EC 2.7.10.1]
  EIF4B (1975): eukaryotic translation initiation factor 4B [K03258]
  ELK1 (2002): ETS transcription factor ELK1 [K04375]
  CTTN (2017): cortactin [K06106]
  ERBB2 (2064): erb-b2 receptor tyrosine kinase 2 [K05083; EC 2.7.10.1]
  ERBB3 (2065): erb-b2 receptor tyrosine kinase 3 [K05084; EC 2.7.10.1]
  ERBB4 (2066): erb-b2 receptor tyrosine kinase 4 [K05085; EC 2.7.10.1]
  AKT1 (207): AKT serine/threonine kinase 1 [K04456; EC 2.7.11.1]
  AKT2 (208): AKT serine/threonine kinase 2 [K04456; EC 2.7.11.1]
  ESR1 (2099): estrogen receptor 1 [K08550]
  FGF2 (2247): fibroblast growth factor 2 [K18497]
  FGFR1 (2260): fibroblast growth factor receptor 1 [K04362; EC 2.7.10.1]
  RRAS2 (22800): RAS related 2 [K07830]
  MRAS (22808): muscle RAS oncogene homolog [K07831]
  FLNA (2316): filamin A [K04437]
  FN1 (2335): fibronectin 1 [K05717]
  ARHGEF12 (23365): Rho guanine nucleotide exchange factor 12 [K07532]
  MTOR (2475): mechanistic target of rapamycin kinase [K07203; EC 2.7.11.1]
  FZD2 (2535): frizzled class receptor 2 [K02235]
  GAB1 (2549): GRB2 associated binding protein 1 [K09593]
  GPC3 (2719): glypican 3 [K08109]
  PDCD4 (27250): programmed cell death 4 [K16865]
  GPC1 (2817): glypican 1 [K08107]
  ANK1 (286): ankyrin 1 [K10380]
  ANK2 (287): ankyrin 2 [K09255]
  ANK3 (288): ankyrin 3 [K09259]
  GRB2 (2885): growth factor receptor bound protein 2 [K04364]
  DROSHA (29102): drosha ribonuclease III [K03685; EC 3.1.26.3]
  HCLS1 (3059): hematopoietic cell-specific Lyn substrate 1 [K06106]
  HGF (3082): hepatocyte growth factor [K05460]
  HIF1A (3091): hypoxia inducible factor 1 subunit alpha [K08268]
  HOXD10 (3236): homeobox D10 [K09295]
  HRAS (3265): HRas proto-oncogene, GTPase [K02833]
  HSPB2 (3316): heat shock protein family B (small) member 2 [K09543]
  HSPG2 (3339): heparan sulfate proteoglycan 2 [K06255]
  IGF1 (3479): insulin like growth factor 1 [K05459]
  IGF1R (3480): insulin like growth factor 1 receptor [K05087; EC 2.7.10.1]
  IGF2 (3481): insulin like growth factor 2 [K13769]
  IHH (3549): Indian hedgehog signaling molecule [K11989]
  FAS (355): Fas cell surface death receptor [K04390]
  FASLG (356): Fas ligand [K04389]
  IL12B (3593): interleukin 12B [K05425]
  ITGA2 (3673): integrin subunit alpha 2 [K06481]
  ITGA5 (3678): integrin subunit alpha 5 [K06484]
  ITGAV (3685): integrin subunit alpha V [K06487]
  ITGB1 (3688): integrin subunit beta 1 [K05719]
  ARAF (369): A-Raf proto-oncogene, serine/threonine kinase [K08845; EC 2.7.11.1]
  ITGB3 (3690): integrin subunit beta 3 [K06493]
  ITGB5 (3693): integrin subunit beta 5 [K06588]
  ITPR1 (3708): inositol 1,4,5-trisphosphate receptor type 1 [K04958]
  ITPR2 (3709): inositol 1,4,5-trisphosphate receptor type 2 [K04959]
  ITPR3 (3710): inositol 1,4,5-trisphosphate receptor type 3 [K04960]
  KDR (3791): kinase insert domain receptor [K05098; EC 2.7.10.1]
  KRAS (3845): KRAS proto-oncogene, GTPase [K07827]
  RHOA (387): ras homolog family member A [K04513]
  NANOGP8 (388112): Nanog homeobox retrogene P8 [K10164]
  LUM (4060): lumican [K08122]
  MIR10A (406902): microRNA 10a [K16864]
  MIR10B (406903): microRNA 10b [K16864]
  MIR21 (406991): microRNA 21 [K16863]
  SMAD2 (4087): SMAD family member 2 [K04500]
  MDM2 (4193): MDM2 proto-oncogene [K06643; EC 2.3.2.27]
  MET (4233): MET proto-oncogene, receptor tyrosine kinase [K05099; EC 2.7.10.1]
  MMP2 (4313): matrix metallopeptidase 2 [K01398; EC 3.4.24.24]
  MMP9 (4318): matrix metallopeptidase 9 [K01403; EC 3.4.24.35]
  MSN (4478): moesin [K05763]
  MYC (4609): MYC proto-oncogene, bHLH transcription factor [K04377]
  PPP1R12A (4659): protein phosphatase 1 regulatory subunit 12A [K06270]
  PPP1R12B (4660): protein phosphatase 1 regulatory subunit 12B [K12329]
  NRAS (4893): NRAS proto-oncogene, GTPase [K07828]
  PAK1 (5058): p21 (RAC1) activated kinase 1 [K04409; EC 2.7.11.1]
  PLCE1 (51196): phospholipase C epsilon 1 [K05860; EC 3.1.4.11]
  WNT16 (51384): Wnt family member 16 [K01558]
  PDPK1 (5170): 3-phosphoinositide dependent protein kinase 1 [K06276; EC 2.7.11.1]
  PIK3CA (5290): phosphatidylinositol-4,5-bisphosphate 3-kinase catalytic subunit alpha [K00922; EC 2.7.1.153]
  PIK3CB (5291): phosphatidylinositol-4,5-bisphosphate 3-kinase catalytic subunit beta [K00922; EC 2.7.1.153]
  PIK3CD (5293): phosphatidylinositol-4,5-bisphosphate 3-kinase catalytic subunit delta [K00922; EC 2.7.1.153]
  PIK3R1 (5295): phosphoinositide-3-kinase regulatory subunit 1 [K02649]
  PIK3R2 (5296): phosphoinositide-3-kinase regulatory subunit 2 [K02649]
  PLAU (5328): plasminogen activator, urokinase [K01348; EC 3.4.21.73]
  PLAUR (5329): plasminogen activator, urokinase receptor [K03985]
  PLCG1 (5335): phospholipase C gamma 1 [K01116; EC 3.1.4.11]
  PLCG2 (5336): phospholipase C gamma 2 [K05859; EC 3.1.4.11]
  WNT4 (54361): Wnt family member 4 [K00408]
  PPP1R12C (54776): protein phosphatase 1 regulatory subunit 12C [K17457]
  PPP1CA (5499): protein phosphatase 1 catalytic subunit alpha [K06269; EC 3.1.3.16]
  PPP1CB (5500): protein phosphatase 1 catalytic subunit beta [K06269; EC 3.1.3.16]
  PPP1CC (5501): protein phosphatase 1 catalytic subunit gamma [K06269; EC 3.1.3.16]
  PRKACA (5566): protein kinase cAMP-activated catalytic subunit alpha [K04345; EC 2.7.11.11]
  PRKACB (5567): protein kinase cAMP-activated catalytic subunit beta [K04345; EC 2.7.11.11]
  PRKACG (5568): protein kinase cAMP-activated catalytic subunit gamma [K04345; EC 2.7.11.11]
  PRKCA (5578): protein kinase C alpha [K02677; EC 2.7.11.13]
  PRKCB (5579): protein kinase C beta [K02677, K19662; EC 2.7.11.13, 2.7.11.13]
  PRKCG (5582): protein kinase C gamma [K02677, K19663; EC 2.7.11.13, 2.7.11.13]
  MAPK1 (5594): mitogen-activated protein kinase 1 [K04371; EC 2.7.11.24]
  MAPK3 (5595): mitogen-activated protein kinase 3 [K04371; EC 2.7.11.24]
  MAPK11 (5600): mitogen-activated protein kinase 11 [K04441; EC 2.7.11.24]
  MAPK13 (5603): mitogen-activated protein kinase 13 [K04441; EC 2.7.11.24]
  MAP2K1 (5604): mitogen-activated protein kinase kinase 1 [K04368; EC 2.7.12.2]
  MAP2K2 (5605): mitogen-activated protein kinase kinase 2 [K04369; EC 2.7.12.2]
  PTCH1 (5727): patched 1 [K06225]
  PTK2 (5747): protein tyrosine kinase 2 [K05725; EC 2.7.10.2]
  PTPN6 (5777): protein tyrosine phosphatase non-receptor type 6 [K05697; EC 3.1.3.48]
  PTPN11 (5781): protein tyrosine phosphatase non-receptor type 11 [K07293; EC 3.1.3.48]
  PXN (5829): paxillin [K05760]
  RAC1 (5879): Rac family small GTPase 1 [K04392]
  RAF1 (5894): Raf-1 proto-oncogene, serine/threonine kinase [K04366; EC 2.7.11.1]
  CCND1 (595): cyclin D1 [K04503]
  RDX (5962): radixin [K05762]
  ACTB (60): actin beta [K05692]
  HPSE2 (60495): heparanase 2 (inactive) [K07965; EC 3.2.1.-]
  ROCK1 (6093): Rho associated coiled-coil containing protein kinase 1 [K04514; EC 2.7.11.39]
  RPS6 (6194): ribosomal protein S6 [K02991]
  RPS6KB1 (6198): ribosomal protein S6 kinase B1 [K04688; EC 2.7.11.1]
  RPS6KB2 (6199): ribosomal protein S6 kinase B2 [K04688; EC 2.7.11.1]
  RRAS (6237): RAS related [K07829]
  MAPK12 (6300): mitogen-activated protein kinase 12 [K04441; EC 2.7.11.24]
  SDC1 (6382): syndecan 1 [K06257]
  SDC2 (6383): syndecan 2 [K16336]
  SDC4 (6385): syndecan 4 [K16338]
  SHH (6469): sonic hedgehog signaling molecule [K11988]
  SLC9A1 (6548): solute carrier family 9 member A1 [K05742]
  SMO (6608): smoothened, frizzled class receptor [K06226]
  SOS1 (6654): SOS Ras/Rac guanine nucleotide exchange factor 1 [K03099]
  SOS2 (6655): SOS Ras/Rho guanine nucleotide exchange factor 2 [K03099]
  SRC (6714): SRC proto-oncogene, non-receptor tyrosine kinase [K05704; EC 2.7.10.2]
  BRAF (673): B-Raf proto-oncogene, serine/threonine kinase [K04365; EC 2.7.11.1]
  STAT3 (6774): signal transducer and activator of transcription 3 [K04692]
  TFAP4 (7023): transcription factor AP-4 [K09108]
  TGFB1 (7040): transforming growth factor beta 1 [K13375]
  TGFB2 (7042): transforming growth factor beta 2 [K13376]
  THBS1 (7057): thrombospondin 1 [K16857]
  TIAM1 (7074): TIAM Rac1 associated GEF 1 [K05731]
  TIMP3 (7078): TIMP metallopeptidase inhibitor 3 [K16866]
  TLR2 (7097): toll like receptor 2 [K10159]
  TLR4 (7099): toll like receptor 4 [K10160]
  ACTG1 (71): actin gamma 1 [K05692]
  TNF (7124): tumor necrosis factor [K03156]
  TP53 (7157): tumor protein p53 [K04451]
  TWIST1 (7291): twist family bHLH transcription factor 1 [K09069]
  VAV1 (7409): vav guanine nucleotide exchange factor 1 [K05730]
  VAV2 (7410): vav guanine nucleotide exchange factor 2 [K05730]
  VEGFA (7422): vascular endothelial growth factor A [K05448]
  EZR (7430): ezrin [K08007]
  VTN (7448): vitronectin [K06251]
  WNT1 (7471): Wnt family member 1 [K03209]
  WNT2 (7472): Wnt family member 2 [K00182]
  WNT3 (7473): Wnt family member 3 [K00312]
  WNT5A (7474): Wnt family member 5A [K00444]
  WNT6 (7475): Wnt family member 6 [K00445]
  WNT7A (7476): Wnt family member 7A [K00572]
  WNT7B (7477): Wnt family member 7B [K00572]
  WNT8A (7478): Wnt family member 8A [K00714]
  WNT8B (7479): Wnt family member 8B [K00714]
  WNT10B (7480): Wnt family member 10B [K01357]
  WNT11 (7481): Wnt family member 11 [K01384]
  WNT2B (7482): Wnt family member 2B [K00182]
  WNT9A (7483): Wnt family member 9A [K01064]
  WNT9B (7484): Wnt family member 9B [K01064]
  FZD5 (7855): frizzled class receptor 5 [K02375]
  FZD3 (7976): frizzled class receptor 3 [K02329]
  NANOG (79923): Nanog homeobox [K10164]
  WNT10A (80326): Wnt family member 10A [K01357]
  WNT5B (81029): Wnt family member 5B [K00444]
  CAMK2A (815): calcium/calmodulin dependent protein kinase II alpha [K04515; EC 2.7.11.17]
  CAMK2B (816): calcium/calmodulin dependent protein kinase II beta [K04515; EC 2.7.11.17]
  CAMK2D (817): calcium/calmodulin dependent protein kinase II delta [K04515; EC 2.7.11.17]
  CAMK2G (818): calcium/calmodulin dependent protein kinase II gamma [K04515; EC 2.7.11.17]
  FZD1 (8321): frizzled class receptor 1 [K02432]
  FZD4 (8322): frizzled class receptor 4 [K02354]
  FZD6 (8323): frizzled class receptor 6 [K02376]
  FZD7 (8324): frizzled class receptor 7 [K02432]
  FZD8 (8325): frizzled class receptor 8 [K02375]
  FZD9 (8326): frizzled class receptor 9 [K02842]
  CASP3 (836): caspase 3 [K02187; EC 3.4.22.56]
  NUDT16L1 (84309): nudix hydrolase 16 like 1 [K16867]
  PIK3R3 (8503): phosphoinositide-3-kinase regulatory subunit 3 [K02649]
  CAV1 (857): caveolin 1 [K06278]
  CAV2 (858): caveolin 2 [K12958]
  CAV3 (859): caveolin 3 [K12959]
  CBL (867): Cbl proto-oncogene [K04707; EC 2.3.2.27]
  IQGAP1 (8826): IQ motif containing GTPase activating protein 1 [K16848]
  WNT3A (89780): Wnt family member 3A [K00312]
  ARHGEF1 (9138): Rho guanine nucleotide exchange factor 1 [K12330]
  ROCK2 (9475): Rho associated coiled-coil containing protein kinase 2 [K04514, K17388; EC 2.7.11.39, 2.7.11.39]
  CD44 (960): CD44 molecule (IN blood group) [K06256]
  CD63 (967): CD63 molecule [K06497]
  CDC42 (998): cell division cycle 42 [K04393]

Compounds on the reference map, across all species
Dermatan sulfate; Keratan sulfate; Chondroitin sulfate; Heparan sulfate; Hyaluronic acid; Binding domain for FGF2 in heparin/heparan sulfate; Binding domain for HGF in heparin/heparan sulfate

Drugs
  Toremifene (INN); Vismodegib (USAN/INN); Afuresertib (USAN/INN); Afuresertib hydrochloride (USAN); Dacomitinib (USAN); Lumretuzumab (USAN/INN); Infigratinib phosphate (USAN); Necuparanib (USAN/INN); Necuparanib sodium (USAN); Zanzalintinib (USAN/INN); Zanzalintinib fumarate (USAN)

Related pathways
  MAPK signaling pathway; Calcium signaling pathway; HIF-1 signaling pathway; mTOR signaling pathway; PI3K-Akt signaling pathway; Apoptosis; Wnt signaling pathway; Hedgehog signaling pathway; TGF-beta signaling pathway; VEGF signaling pathway; Focal adhesion; Adherens junction; Regulation of actin cytoskeleton

References
  Bourguignon LY. Hyaluronan-mediated CD44 activation of RhoGTPase signaling and cytoskeleton function promotes tumor progression. Semin Cancer Biol 18:251-9 (2008) doi:10.1016/j.semcancer.2008.03.007
  Briggs MW and Sacks DB. IQGAP1 as signal integrator: Ca2+, calmodulin, Cdc42 and the cytoskeleton. FEBS Lett 542:7-11 (2003) doi:10.1016/S0014-5793(03)00333-8
  Bourguignon LY et al. Hyaluronan-mediated CD44 interaction with RhoGEF and Rho kinase promotes Grb2-associated binder-1 phosphorylation and phosphatidylinositol 3-kinase signaling leading to cytokine (macrophage-colony stimulating factor) production and breast tumor progression. J Biol Chem 278:29420-34 (2003) doi:10.1074/jbc.M301885200
  Bourguignon LY et al. Hyaluronan-CD44 interaction with IQGAP1 promotes Cdc42 and ERK signaling, leading to actin binding, Elk-1/estrogen receptor transcriptional activation, and ovarian cancer progression. J Biol Chem 280:11961-72 (2005) doi:10.1074/jbc.M411985200
  Turley EA et al. Signaling properties of hyaluronan receptors. J Biol Chem 277:4589-92 (2002) doi:10.1074/jbc.R100038200
  Bourguignon LY et al. Interaction between the adhesion receptor, CD44, and the oncogene product, p185HER2, promotes human ovarian tumor cell activation. J Biol Chem 272:27913-8 (1997) PMID:9346940
  Neill T et al. Decorin: a guardian from the matrix. Am J Pathol 181:380-7 (2012) doi:10.1016/j.ajpath.2012.04.029
  Neill T et al. Decorin antagonizes the angiogenic network: concurrent inhibition of Met, hypoxia inducible factor 1alpha, vascular endothelial growth factor A, and induction of thrombospondin-1 and TIMP3. J Biol Chem 287:5492-506 (2012) doi:10.1074/jbc.M111.283499
  Goldoni S et al. Decorin is a novel antagonistic ligand of the Met receptor. J Cell Biol 185:743-54 (2009) doi:10.1083/jcb.200901129
  Zhu JX et al. Decorin evokes protracted internalization and degradation of the epidermal growth factor receptor via caveolar endocytosis. J Biol Chem 280:32468-79 (2005) doi:10.1074/jbc.M503833200
  Buraschi S et al. Decorin antagonizes Met receptor activity and down-regulates {beta}-catenin and Myc levels. J Biol Chem 285:42075-85 (2010) doi:10.1074/jbc.M110.172841
  Goldoni S and Iozzo RV. Tumor microenvironment: Modulation by decorin and related molecules harboring leucine-rich tandem motifs. Int J Cancer 123:2473-9 (2008) doi:10.1002/ijc.23930
  Sofeu Feugaing DD et al. More than matrix: the multifaceted role of decorin in cancer. Eur J Cell Biol 92:1-11 (2013) doi:10.1016/j.ejcb.2012.08.004
  Merline R et al. Signaling by the matrix proteoglycan decorin controls inflammation and cancer through PDCD4 and MicroRNA-21. Sci Signal 4:ra75 (2011) doi:10.1126/scisignal.2001868
  Teng YH et al. Molecular functions of syndecan-1 in disease. Matrix Biol 31:3-16 (2012) doi:10.1016/j.matbio.2011.10.001
  Derksen PW et al. Cell surface proteoglycan syndecan-1 mediates hepatocyte growth factor binding and promotes Met signaling in multiple myeloma. Blood 99:1405-10 (2002) doi:10.1182/blood.V99.4.1405
  Fux L et al. Heparanase: busy at the cell surface. Trends Biochem Sci 34:511-9 (2009) doi:10.1016/j.tibs.2009.06.005
  Purushothaman A et al. Heparanase stimulation of protease expression implicates it as a master regulator of the aggressive tumor phenotype in myeloma. J Biol Chem 283:32628-36 (2008) doi:10.1074/jbc.M806266200
  Beauvais DM et al. Syndecan-1 regulates alphavbeta3 and alphavbeta5 integrin activation during angiogenesis and is blocked by synstatin, a novel peptide inhibitor. J Exp Med 206:691-705 (2009) doi:10.1084/jem.20081278
  Mahtouk K et al. The HGF/MET pathway as target for the treatment of multiple myeloma and B-cell lymphomas. Biochim Biophys Acta 1806:208-19 (2010) doi:10.1016/j.bbcan.2010.07.006
  Munesue S et al. The role of syndecan-2 in regulation of actin-cytoskeletal organization of Lewis lung carcinoma-derived metastatic clones. Biochem J 363:201-9 (2002) doi:10.1042/bj3630201
  Nugent MA and Iozzo RV. Fibroblast growth factor-2. Int J Biochem Cell Biol 32:115-20 (2000) doi:10.1016/S1357-2725(99)00123-5
  Baciu PC et al. Syndesmos, a protein that interacts with the cytoplasmic domain of syndecan-4, mediates cell spreading and actin cytoskeletal organization. J Cell Sci 113 Pt 2:315-24 (2000)
  Thodeti CK et al. ADAM12/syndecan-4 signaling promotes beta 1 integrin-dependent cell spreading through protein kinase Calpha and RhoA. J Biol Chem 278:9576-84 (2003) doi:10.1074/jbc.M208937200
  Beauvais DM and Rapraeger AC. Syndecans in tumor cell adhesion and signaling. Reprod Biol Endocrinol 2:3 (2004) doi:10.1186/1477-7827-2-3
  Morgan MR et al. Synergistic control of cell adhesion by integrins and syndecans. Nat Rev Mol Cell Biol 8:957-69 (2007) doi:10.1038/nrm2289
  Filmus J et al. Glypicans. Genome Biol 9:224 (2008) doi:10.1186/gb-2008-9-5-224
  Filmus J and Capurro M. Glypican-3: a marker and a therapeutic target in hepatocellular carcinoma. FEBS J 280:2471-6 (2013) doi:10.1111/febs.12126
  Gao W and Ho M. The role of glypican-3 in regulating Wnt in hepatocellular carcinomas. Cancer Rep 1:14-19 (2011)
  Filmus J and Capurro M. The role of glypicans in Hedgehog signaling. Matrix Biol 35:248-52 (2014) doi:10.1016/j.matbio.2013.12.007
  Cheng W et al. Glypican-3-mediated oncogenesis involves the Insulin-like growth factor-signaling pathway. Carcinogenesis 29:1319-26 (2008) doi:10.1093/carcin/bgn091
  Iozzo RV and Sanderson RD. Proteoglycans in cancer biology, tumour microenvironment and angiogenesis. J Cell Mol Med 15:1013-31 (2011) doi:10.1111/j.1582-4934.2010.01236.x
  Nikitovic D et al. Lumican, a small leucine-rich proteoglycan. IUBMB Life 60:818-23 (2008) doi:10.1002/iub.131
